Regulon: FabR regulon
Species: Haemophilus influenzae Rd KW20
Database: RegPrecise 3
Biological process: Fatty acid biosynthesis
Effector: Unsaturated acyl-ACP; Unsaturated acyl-CoA
Regulator family: TetR
Regulator locus tag: HI0570
Regulog: FabR - Pasteurellales
Regulator type: Transcription factor
Regulation mode: repressor
Size: 2 genes in 2 operons
Method: comparative genomics reconstruction; positions are relative to the first gene's start codon

Regulated operons:
Operon fabA
  Site: TGCGAACAAGTGTTAGCT at -96 (score 5.7)
  fabA (HI1325): 3-hydroxydecanoyl-[acyl-carrier-protein] dehydratase (EC 4.2.1.60)
Operon lcfH
  Site: AGCGCACAACTGTTCGCT at -20 (score 5.7)
  lcfH (HI0002): putative long-chain-fatty-acid--CoA ligase
